Possible Homo sapiens genes, matched automatically to the figure's text: DHFR, MTHFD1, MTHFD2, TYMS, CHDH, BHMT, SHMT1, MTR, CBS, MTHFR, CTH

Caption: The one-carbon metabolism. Green cycle = folate cycle; blue cycle = methionine cycle; orange pathway = trans-sulfuration pathway. Enzymes (gray boxes): BHMT, betaine-homocysteine S-methyltransferase; CBS, cystathionine beta-synthase; CHDH, choline dehydrogenase; CTH, cystathionine gamma-lyase; DHFR, dihydrofolate reductase; MAT, methionine adenosyltransferase; MTHFD, methylenetetrahydrofolate dehydrogenase (type 1 or 2); MTHFR, methylenetetrahydrofolate reductase; MTR, methionine synthase; MTs, methyltransferases; SAHH, S-adenosylhomocysteine hydrolase; SHMT1, serine-hydroxymethyltransferase 1; TYMS, thymidylate synthase. Enzymes cofactors (red cycles): B2, vitamin B2; B6, vitamin B6; B9, vitamin B9; B12, vitamin B12. Substrates: −CH3, methyl group; 5-mTHF, 5-methyltetrahydrofolate; 5,10-CH-THF, 5,10-methenyltetrahydrofolate; 5,10-CH2-THF, 5,10-methylenetetrahydrofolate; 10-f-THF, 10-formyltetrahydrofolate; α-KB, α-ketobutyrate; Bet, Betaine; Chol, choline; Cth, cystathionine; Cys, cysteine; DHF, dihydrofolate; DMG, dimethylglycine; dTMP, thymidine monophosphate; dUMP, deoxyuridine monophosphate; Glu, glutathione; Hcy, homocysteine; Hse, Homoserine; Met, methionine; NH3, ammonia; SAH, S-adenosylhomocysteine; SAM, S-adenosylmethionine; Ser, serine; SO4, sulfate; Tau, taurine; THF, tetrahydrofolate
Paper: Steroids and One-Carbon Metabolism: Clinical Implications in Endocrine Disorders. Nicolas Scheyer, et al. Neuroendocrinology. 2025 Jul 7;115(10-11). PMC12503590, F1
Pathway figure: One-carbon metabolism
